Organism: Clostridium perfringens ATCC 13124
Source: RegPrecise 3
Regulator type: RNA regulatory element
Size: 5 genes in 1 operons
Method: comparative genomics reconstruction; positions are relative to the first gene's start codon

Regulated operons:
- moeA-mobA-moeA-moaA-moaB. Element: AATTAGTATAAATCT... at -344 (score 59.2). Genes: moeA (CPF_2048): Molybdopterin biosynthesis protein MoeA; mobA (CPF_2047): Molybdopterin-guanine dinucleotide biosynthesis protein MobA; moeA (CPF_2046): Molybdopterin biosynthesis protein MoeA; moaA (CPF_2045): Molybdenum cofactor biosynthesis protein MoaA; moaB (CPF_2044): Molybdenum cofactor biosynthesis protein MoaB @ Molybdopterin biosynthesis Mog protein, molybdochelatase.

Regulon: MOCO_RNA_motif regulon
Biological process: Molybdopterin biosynthesis; Molybdenum homeostasis
Effector: Molybdenum
Regulator family: RF01055
Regulog: MOCO_RNA_motif - Clostridiaceae
